A KEGG ortholog group

[Pathways]
- O-Antigen repeat unit biosynthesis (map00542)

[Functional classification]
- KEGG Orthology (KO) > Brite Hierarchies > Protein families: metabolism > Lipopolysaccharide biosynthesis proteins
- Lipopolysaccharide biosynthesis proteins > O-antigen repeat unit

The ortholog described above: O17/O44/073/077/0106-antigen biosynthesis mannosyltransferase
KEGG ortholog K23201
Symbol: wbaC

[Cross-references]
- COG: COG0438
- CAZy: GT4

[References]
- Wang W et al. A group of Escherichia coli and Salmonella enterica O antigens sharing a common backbone structure. Microbiology 153:2159-67 (2007) doi:10.1099/mic.0.2007/004192-0
- Zhou D et al. Mass spectrometric characterization of a two-glycosyltransferase tandem reaction  for assembly of tetrasaccharide repeating unit of Escherichia coli O77 O-antigen. Carbohydr Res 424:24-9 (2016) doi:10.1016/j.carres.2016.02.007
